MtlR - Bacillales
Bacillales, RegPrecise 3

Biological process: Mannitol utilization
Effector: MtlA, mannitol-specific enzyme IICB PTS component; HPr, phosphocarrier protein
Regulator family: BglG
Regulator type: Transcription factor
Regulation mode: activator
Genomes: Oceanobacillus iheyensis HTE831 (4 genes); Bacillus subtilis subsp. subtilis str. 168 (4 genes); Geobacillus kaustophilus HTA426 (4 genes); Bacillus halodurans C-125 (4 genes); Bacillus licheniformis DSM 13 (3 genes); Bacillus pumilus SAFR-032 (4 genes); Paenibacillus sp. JDR-2 (6 genes); Bacillus amyloliquefaciens FZB42 (4 genes); Anoxybacillus flavithermus WK1 (3 genes)
Most common sites: TTGTCACA-(5)-TGTGCCAA, TTGGCAAC-(5)-ATTGCCAA, TTGTCACA-(4)-TGTGCCAA, TTGTCACA-(6)-AGTGCCAA, CTGTCAAC-(6)-AATGACGA, CTGTCAAC-(6)-CTTGACAA

Regulated gene orthologs, most conserved first:
- mtlF (PTS system, mannitol-specific IIA component (EC 2.7.1.69)): 9 of 9 genomes (OB2601, BSU03982, GK1946, BH3852, BLi00506, BPUM_0370, Pjdr2_6224, RBAM_004240, Aflv_1563)
- mtlD (Mannitol-1-phosphate 5-dehydrogenase (EC 1.1.1.17)): 9 of 9 genomes (OB2600, BSU03990, GK1945, BH3851, BLi00507, BPUM_0371, Pjdr2_6223, RBAM_004250, Aflv_1562)
- mtlA (PTS system, mannitol-specific IIC component (EC 2.7.1.69) / PTS system, mannitol-specific IIB component (EC 2.7.1.69)): 8 of 9 genomes (OB2603, BSU03981, GK1948, BH3854, BLi00505, BPUM_0369, Pjdr2_6226, RBAM_004230)
- mtlR (Transcriptional activator of mannitol metabolism, BglG family): 8 of 9 genomes (OB2602, BSU04160, GK1947, BH3853, BPUM_0388, Pjdr2_6225, RBAM_004390, Aflv_1564)
- ptsI (Phosphoenolpyruvate-protein phosphotransferase (EC 2.7.3.9)): 1 of 9 genomes (Pjdr2_6222)
- hpr (Phosphotransferase system, phosphocarrier protein HPr): 1 of 9 genomes (Pjdr2_6221)
